SynGO synapse annotation of Lamp5
Organism: Mus musculus
Type: Gene Ontology causal activity model
Rationale: Figure 7: mIPSCs amplitudes were similar in striatopallidal synapses of LAMP5 WT and KO mice while the frequency of mIPSCs in KO mice was increased, suggesting a change in the presynaptic release apparatus. "As LAMP5 is specifically expressed in striatal terminals, presynaptic function of the GABAergic striatopallidal synapse was investigated by using short-term plasticity protocols. The results showed that paired-pulse ratios (PPRs) of IPSCs, a standard measure of neurotransmitter release probability, were strongly affected in LAMP5 KO mice. The moderate paired-pulse depression of striatopallidal synapses observed in WT mice was replaced by a strong facilitation in LAMP5 KO mice at all four interstimulus intervals (Fig 7C). This suggests that deletion of LAMP5 decreases release probability, the most common cause for paired-pulse facilitation. We then investigated the behavior of striatopallidal synapses during trains of stimuli at moderate frequency (10 pulses at 20 and 50 Hz). In these experiments synapses showed frequency-dependent short-term depression in WT mice (Fig 7D). Conversely, LAMP5-deficient mice exhibited a pronounced augmentation for the entire duration of the train, both at 20 and 50 Hz (Fig 7D)." authors conclude: "Altogether, these results suggest that LAMP5 appears critical for the regulation of spontaneous vesicular release and the dynamics of evoked GABAergic transmission, especially during periods of moderate activity.". Experimental description: "LAMP5 conditional mutant mice were generated by the KO-KI Booster platform, CIPHE, Marseille..." (p.2/19)

Annotated activities:
1. activity of Lamp5 [PMID 27272053]
   part of: presynaptic modulation of chemical synaptic transmission (occurs in GABA-ergic synapse (part of striatum)) [PMID 27272053]

Gene products: Lamp5